Drug: Amifloxacin mesylate (USAN)
KEGG drug D02903

[Properties]
  Formula: C16H19FN4O3. CH4SO3
  Exact mass: 430.1322
  Mol weight: 430.45

[Efficacy]
  Antibacterial

[Class]
  Antibacterial
  DG01550  Quinolone
  DG01549  Fluoroquinolone

[Classification]
  Drug groups > Antibacterial > DG01550  Quinolone > DG01549  Fluoroquinolone > DG01226  Amifloxacin
  Antimicrobials > Antibacterials > Nucleic acid synthesis inhibitor > Fluoroquinolone

[Comment]
  Fluoroquinolones
  Chemical structure group: DG01226

[Cross-references]
  CAS: 88036-80-0
  PubChem: 17397060
  LigandBox: D02903
